Drug Inhibition Profile Prediction for NFKB Pathway in Multiple Myeloma
Drug Inhibition Profile Prediction for NFκB Pathway in Multiple Myeloma. Huiming Peng, et al. PLoS One. 2011;6(3):e14750. PMC3051063, F2

Firstly, the key cytokine TNFα binds to its receptor, leading to the recruitment of its adaptors and TRAFs, to form a complex which phosphorylates and activates IKKK, and the phosphorylated IKKK further activates IKK, leading to the phosphorylation and subsequent degradation of IκBα by 26 s proteasome. The direct consequence is the translocation of NFκB from the cytoplasm into the nucleus, leading to transcription of target genes. Meanwhile, NFκB also activates its own inhibitor, IκBα, giving rise to a negative feedback control . By the way, four kinds of specific inhibitors with different targets are also described along with the qualitative NFκB pathway for the purpose of simulation protocols.

Possible Homo sapiens genes, matched automatically to the figure's text: TNFRSF1A, TNF, CHUK, REL, RELB, NFKBIA, IKBKG, NFKB1, RELA, NFKB2, IKBKB
